Pathway figure: Evaluation of the WNT signaling pathway components in an expanded BMP-SOX9-WNT Turing network
Paper: WNT signaling coordinately controls mouse limb bud outgrowth and establishment of the digit-interdigit pattern. Jonas Malkmus, et al. Development. 2025 Jun 1;152(11). PMC12188246, F7
Automatic matches of the figure's words to Homo sapiens gene names (unchecked): BMP2, SOX9, SFRP2, SULF1

Caption: Evaluation of the WNT signaling pathway components in an expanded BMP-SOX9-WNT Turing network. (A) The BMP-SOX9-WNT (BSW) Turing model according to Raspopovic et al. (2014). (B) Modelling of a three-node circuit involving WNT2, β-catenin and SFRP2 demonstrates that this circuit can act as a classical activator-inhibitor module with all three components in-phase (in the interdigital tissue). (C) Extension of the three-node network (B) to incorporate the WNT modulator SULF1 expressed in the digit mesenchyme (out-of-phase with SFRP2) as a negative modulator of WNT2. This extended network also functions as a Turing network. (D) Extension of the original BSW model (A), to include SULF1 downstream of Sox9 to repress diffusible WNT2 ligand in the digit mesenchyme (in gray). This model also includes β-catenin acting in a cell-autonomous manner. Mathematical simulations using RDNets show that this extended BSW network functions as a substrate-depletion Turing system (rather than an activator-inhibitor model). BMP2 is the substrate in this system. (E) Numerical simulations of the four-node Turing circuit (C) in combination with the five-node circuit (D) establish that this extended network (six nodes in total) can also function as a Turing circuit. Black arrows indicate that the interaction has been tested by computational modelling; gray arrows indicate hypothetical interactions compatible with the model
